Pathway: lipoprotein biosynthesis (signal peptide cleavage)
Organism: Caulobacter vibrioides (strain ATCC 19089 / CIP 103742 / CB 15) (Caulobacter crescentus)

Class: Protein modification

Member: Lipoprotein signal peptidase, gene lspA (CC_0700), UniProt Q9AAA6, EC 3.4.23.36
  Release of signal peptides from bacterial membrane prolipoproteins. Hydrolyzes -Xaa-Yaa-Zaa-|-(S,diacylglyceryl)Cys-, in which Xaa is hydrophobic (preferably Leu), and Yaa (Ala or Ser) and Zaa (Gly or Ala) have small, neutral side chains.
  Location: Cell inner membrane; Multi-pass membrane protein
  Function: This protein specifically catalyzes the removal of signal peptides from prolipoproteins.
  Evidence for the pathway: by sequence model
